NUDT21: pathway-derived functional interactions
Reactome functional interaction network. Organism: Homo sapiens.

NUDT21 acts on [catalysis, same complex, shared input] ALYREF, CASC3, CDC40, CHTOP, CPSF1, CPSF2, CPSF3, CPSF4, CSTF1, CSTF2, CSTF2T, CSTF3, DDX39A, DDX39B, DHX38, EIF4A3, FIP1L1, MAGOH, MAGOHB, NCBP1, NCBP2, PABPN1, PAPOLA, POLDIP3, RBM8A, RNPS1, SARNP, SLU7, SRRM1, SRSF1, SRSF11, SRSF2, SRSF3, SRSF4, SRSF5, SRSF6, SRSF7, SRSF9, SYMPK, THOC1, THOC2, THOC3, THOC5, THOC6, THOC7, U2AF1, U2AF1L4, U2AF2, UPF3B, WDR33, ZC3H11A.
NUDT21 acts on and is acted on by [catalysis, same complex, shared input] CLP1, CPSF6, CPSF7, PCF11.
NUDT21 is functionally linked, without direction, to [same complex] AQR, BCAS2, BUD31, CCAR1, CD2BP2, CDC5L, CHERP, CRNKL1, CTNNBL1, CWC15, CWC22, CWC25, CWC27, DDX23, DDX42, DDX46, DDX5, DHX15, DHX16, DHX9, DNAJC8, EFTUD2, ELAVL1, ELAVL2, FUS, GPKOW, GTF2F1, GTF2F2, HNRNPA0, HNRNPA1, HNRNPA2B1, HNRNPA3, HNRNPC, HNRNPD, HNRNPF, HNRNPH1, HNRNPH2, HNRNPK, HNRNPL, HNRNPM, HNRNPR, HNRNPU, HNRNPUL1, HSPA8, ISY1, PCBP1, PCBP2, PHF5A, PLRG1, POLR2A, POLR2B, POLR2C, POLR2D, POLR2E, POLR2F, POLR2G, POLR2H, POLR2I, POLR2J, POLR2K, POLR2L, PPIE, PPIL1, PQBP1, PRCC, PRPF19, PRPF6, PRPF8, PTBP1, PUF60, RBM17, RBM22, RBM5, RBMX, SF3A1, SF3A2, SF3A3, SF3B1, SF3B2, SF3B3, SF3B4, SF3B5, SF3B6, SMNDC1, SNRNP200, SNRNP40, SNRPA1, SNRPB, SNRPB2, SNRPD1, SNRPD2, SNRPD3, SNRPE, SNRPF, SNRPG, SNRPN, SNW1, SRRM2, SRRT, SUGP1, TXNL4A, U2SURP, WBP11, XAB2, YBX1.